Pathway figure: Transcriptomic Analysis Reveals the Regulatory Networks and Hub Genes Controlling the Unsaturated Fatty Acid Contents of Developing Seed in Soybean
Paper: Transcriptomic Analysis Reveals the Regulatory Networks and Hub Genes Controlling the Unsaturated Fatty Acid Contents of Developing Seed in Soybean. Junqi Liu, et al. Front Plant Sci. 2022;13:876371. PMC9134122, F4

Caption: Overview of the distribution of DEGs in the metabolic pathway of oleic and linoleic acids during soybean seed development. Gene IDs or names and expression patterns are indicated. The expression pattern of each gene is shown by 6 grids, which representing the relative log2 (expression ratio) at LO 30, LO 40, LO 50, HO 30, HO 40, and HO 50, respectively.
